Mapk signaling pathway
Organism: Mus musculus. WikiPathways WP493.
Classified as: mitogen activated protein kinase signaling pathway

The mitogen-activated protein kinase (MAPK) cascade is a highly conserved module that is involved in various cellular functions, including cell proliferation, differentiation and migration. Mammals express at least four distinctly regulated groups of MAPKs, extracellular signal-related kinases (ERK)-1/2, Jun amino-terminal kinases (JNK1/2/3), p38 proteins (p38alpha/beta/gamma/delta) and ERK5, that are activated by specific MAPKKs: MEK1/2 for ERK1/2, MKK3/6 for the p38, MKK4/7 (JNKK1/2) for the JNKs, and MEK5 for ERK5. Each MAPKK, however, can be activated by more than one MAPKKK, increasing the complexity and diversity of MAPK signalling. Presumably each MAPKKK confers responsiveness to distinct stimuli. For example, activation of ERK1/2 by growth factors depends on the MAPKKK c-Raf, but other MAPKKKs may activate ERK1/2 in response to pro-inflammatory stimuli.

Source: KEGG http://www.genome.jp/dbget-bin/www_bget?pathway:map04010

Converted to human by GenMAPP.org

This pathway was inferred from Homo sapiens pathway [http://www.wikipathways.org/index.php?title=Pathway:WP382&oldid=28779 WP382(r28779)] with a 91% conversion rate.

Interactions (the order is not curated; it follows the arrows of the diagram):
1. Heteromeric G-protein leads to IP3 (dashed line)
2. IP3 leads to Phosphatidylinositol signaling system (dashed line)
3. IP3 leads to Ca2+
4. Ca2+ leads to Rasgrf2
5. Ca2+ leads to (Ppp3ca, Ppp3r2, Ppp3r1, Ppp3cb, Ppp3cc) (dashed line)
6. (Ppp3ca, Ppp3r2, Ppp3r1, Ppp3cb, Ppp3cc) leads to (nfat2/4, Jun, Jund)
7. (nfat2/4, Jun, Jund) leads to DNA
8. DNA leads to Proliferation, differentiation, inflammation (dashed line)
9. cAMP leads to Prkaca
10. Prkaca leads to Rap1b
11. DAG leads to (Prkcc (Prkcg), Prkch, Prkcb, Prkcz, Prkcd)
12. (Prkcc (Prkcg), Prkch, Prkcb, Prkcz, Prkcd) leads to (Braf, Mos, Raf1)
13. (Prkcc (Prkcg), Prkch, Prkcb, Prkcz, Prkcd) leads to Kras
14. (Braf, Mos, Raf1) leads to (Map2k2, Map2k1)
15. Tmem37 leads to Ca2+
16. (Dusp1, Dusp10, Dusp6, Dusp4, Dusp5, Dusp7) inhibits Mapk1
17. (Dusp1, Dusp10, Dusp6, Dusp4, Dusp5, Dusp7) inhibits Mapk8
18. (Dusp1, Dusp10, Dusp6, Dusp4, Dusp5, Dusp7) inhibits Mapk13
19. (Rasgrf2, Rasgrp1, Rasgrp4) leads to Kras
20. (Rap1a, Rap1b) inhibits (Braf, Mos, Raf1)
21. Rap1a leads to (Braf, Mos, Raf1)
22. Ptpn5 inhibits (Mapk6, Mapk1, Mapk4, Mapk3)
23. Bdnf leads to Ntrk1
24. Ntrk1 -- Grb2
25. Grb2 leads to Nras (promoted by Sos2)
26. mnk1/2 leads to (Elk1, Sap1a, Atf4, Myc)
27. Elk1 -- Srf
28. Srf leads to DNA
29. DNA leads to Fos
30. Fos leads to DNA
31. DNA leads to Proliferation, differentiation
32. Map2k1 leads to (Mapk6, Mapk1, Mapk4, Mapk3)
33. Egf leads to Egfr
34. Egfr -- Grb2
35. Sap1a -- Srf
36. Fgf4 leads to fgfr
37. fgfr -- Grb2
38. Rasa1 inhibits (Kras, Nras, Mras)
39. (Kras, Nras, Mras) leads to (Braf, Mos, Raf1)
40. Pdgfb leads to Pdgfrb
41. Pdgfrb -- Grb2
42. Gna12 leads to Rasa2
43. Rasa2 inhibits (Kras, Nras, Mras)
44. Hspa1a inhibits Mapk8
45. Map3k8 leads to (Map2k2, Map2k1)
46. Map4k3 leads to Map3k1
47. Map3k1 leads to Map2k4
48. Map2k4 leads to (Mapk9, Mapk10, Mapk8)
49. (Mapk9, Mapk10, Mapk8) inhibits (nfat2/4, Jun, Jund)
50. Map4k4 leads to Map3k1
51. (Cdc42, Rac2, Rac1) leads to Map3k1
52. (Cdc42, Rac2, Rac1) leads to (Pak2, Pak1)
53. Mapk10 leads to (nfat2/4, Jun, Jund)
54. Mapk10 leads to Elk1
55. Map4k1 leads to Map3k11
56. Map3k11 leads to Map2k7
57. Map2k7 leads to (Mapk9, Mapk10, Mapk8)
58. Pak1 leads to MEKK2/3
59. Ppm1a inhibits Map2k7
60. Ppm1a inhibits (mkk3, Map2k6)
61. (Ptpn7, Ptpn5, Ptprr) inhibits (Mapk9, Mapk10, Mapk8)
62. (Ptpn7, Ptpn5, Ptprr) inhibits Mapk13
63. (Akt2, Akt1, Akt3) inhibits Map2k4
64. (Akt2, Akt1, Akt3) inhibits (Map3k7, Map3k6, Map3k5)
65. (Map3k7, Map3k6, Map3k5) leads to (mkk3, Map2k6)
66. Trp53 leads to p53 signaling pathway (dashed line)
67. Tnf leads to Prkcd
68. (Il1a, Il1b) leads to Il1r2
69. (Il1r1, Il1r2) leads to (Casp7, Casp6, Casp3, Casp8, Casp9, Casp1, Casp2)
70. (Il1r1, Il1r2) leads to Traf2
71. (Il1r1, Il1r2) leads to (Map3k7ip2 (Tab2), Map3k7ip1 (Tab1)) (dashed line)
72. (Il1r1, Il1r2) leads to Traf6 (dashed line)
73. (Casp7, Casp6, Casp3, Casp8, Casp9, Casp1, Casp2) leads to Stk3
74. Traf2 leads to Map3k1
75. Traf2 leads to Gck
76. Traf2 leads to (Map3k7, Map3k6, Map3k5)
77. (Map3k7ip2 (Tab2), Map3k7ip1 (Tab1)) leads to Map3k7
78. Traf6 -- (Map3k7ip2 (Tab2), Map3k7ip1 (Tab1))
79. Traf6 -- Ecsit
80. (Mapk13, Mapk14, Mapk12) leads to Elk1
81. (Mapk13, Mapk14, Mapk12) leads to (Ddit3, sap1a, Mef2c, Max)
82. (Mapk13, Mapk14, Mapk12) leads to msk1/2
83. (Ddit3, sap1a, Mef2c, Max) leads to DNA
84. DNA leads to Apoptosis; Proliferation, differentiation, inflammation (dashed line)
85. mkk3 leads to Mapk12
86. Fasl leads to Fas
87. Fas leads to Daxx
88. Daxx leads to (Map3k7, Map3k6, Map3k5)
89. (Tgfb3, Tgfb2, Tgfb1) leads to (Tgfbr2, Tgfbr1, Acvr1c, Acvr1b)
90. (Tgfbr2, Tgfbr1, Acvr1c, Acvr1b) leads to (Map3k7ip2 (Tab2), Map3k7ip1 (Tab1)) (dashed line)
91. Ppp5c inhibits (Map3k7, Map3k6, Map3k5)
92. Ppm1b inhibits (Map3k7, Map3k6, Map3k5)
93. (Mapkapk5, msk1/2, Cdc25b, Mapkapk2) leads to (Hspb2, Hspb1)
94. (Mapkapk5, msk1/2, Cdc25b, Mapkapk2) leads to Atf4
95. LPS leads to Cd14
96. DNA damage leads to Gadd45a (dashed line)
97. Gadd45a leads to Map3k4 (PMID 17726008)
98. Nlk leads to (Ikbkg, Map3k14, Ikbkb) (with Map3k7)
99. Nlk leads to Wnt signaling pathway (dashed line)
100. (Ikbkg, Map3k14, Ikbkb) leads to Nfkb1 (dashed line)
101. Nfkb1 leads to Proliferation, inflammation, anti-apoptosis (dashed line)
102. Serum, EGF, reactive oxygen species. or Srk tyrokinase downstream leads to Map2k5 (dashed line)
103. Map2k5 leads to Mapk7
104. Mapk7 leads to Nr4a1
105. Nr4a1 leads to DNA
106. DNA leads to Proliferation, differentiation (dashed line)

Also drawn, without a connecting line: (Crkl, Crk); (Arrb2, Arrb1); Stmn1; Ngf; Ntf5; Map2k1|P1; Nf1; Mapk8ip3; Flna; Hspa8; Hspa5; Atf2; Map3k13; Map3k12; Mink1; B230120H23Rik (Map3k20)

Genes and proteins (159): Tgfbr2, Dusp1, Mapkapk5, Elk1, Tmem37, Ecsit, Rasgrf2, Crkl, Arrb2, Rps6ka3, Map3k11, Stmn1, Rasa1, Casp7, Ptpn7, Taok2, Trp53, Il1r1, Casp6, Egfr, Akt2, Tnf, Ddit3, Crk, Hspb2, Nr4a1, Fgf4, Cd14, Atf4, Fasl, Map3k20, Gadd45a, Tgfbr1, Ppp3ca, Casp3, Tab2, Prkcg, Map3k7, Stk3, Casp8, Arrb1, Rasgrp1, Grb2, Acvr1c, Ikbkg, Braf, Mapk9, Srf, Mapk13, Map3k14, Pla2g10, Map3k1, Ptprr, Pdgfrb, Map2k2, Tgfb3, Ptpn5, Kras, Ppm1a, Il1a, Cdc25b, Fos, Prkch, Ntf5, Casp9, Mos, Ikbkb, Hspb1, Acvr1b, Akt1, Map3k6, Ppp3r2, Mink1, Cdc42, Raf1, Mapk6, Mapk7, Map3k5, Prkcd, Nras, Prkcb, Mapk10, Atf2, Map3k12, Egf, Nlk, Jun, Map3k4, Map4k3, Mapk1, Map3k13, Tgfb2, Hspa1a, Pla2g5, Taok1, Map2k1, Dusp10, Ngf, Ppm1b, Mapkapk2, Hspa5, Dusp6, Mapk8ip3, Dusp4, Pak2, Map2k4, Mapk4, Dusp5, Ppp5c, Rap1a, Ppp3r1, Map4k4, Myc, Tab1, Hspa8, Tgfb1, Daxx, Nfkb1, Mapk3, Rasgrp4, Mapt, Map2k6, Prkcz, Gck, Nf1, Akt3, Ppp3cb, Rac2, Casp1, Bdnf, Pak1, Mapk8, Il1r2, Prkaca, Mapk14, Traf2, Map2k7, Ppp3cc, Rap1b, Mapk12, Traf6, Ntrk1, Map3k8, Mras, Il1b, Sos2, Dusp7, Rasa2, Gna12, Casp2, Rac1, Mef2c, Map4k1, Pdgfb, Map2k5, Fas, Flna, Max, Jund

Metabolites: cAMP (HMDB0000058)

Linked pathways: Classical MAP kinase Pathway; JNK & p38 MAP kinase pathway; ERK5 pathway
Diagram labels: MKP; PTP; JNK; Cell; Cycle; p38; MAPKKKK; MAPKKK; MAPKK; MAPK; Transcription factors
References:
- Chen Z et al. (2001) MAP kinases. Chem Rev. PMID 11749383
- Tanoue T et al. (2002) Docking interactions in the mitogen-activated protein kinase cascades. Pharmacol Ther. PMID 12191611
- Dent P et al. (2003) MAPK pathways in radiation responses. Oncogene. PMID 12947395
- Huang EJ et al. (2003) Trk receptors: roles in neuronal signal transduction. Annu Rev Biochem. PMID 12676795
- Harper SJ et al. (2001) Signalling for survival and death in neurones: the role of stress-activated kinases, JNK and p38. Cell Signal. PMID 11369511
- Takeda K et al. (2002) Neuronal p38 MAPK signalling: an emerging regulator of cell fate and function in the nervous system. Genes Cells. PMID 12390245
- Yang SH et al. (2003) Transcriptional regulation by the MAP kinase signaling cascades. Gene. PMID 14597384
- Zhu X et al. (2002) The role of mitogen-activated protein kinase pathways in Alzheimer's disease. Neurosignals. PMID 12566928
- Cho H et al. (2003) Silica induces nuclear factor-kappaB activation through TAK1 and NIK in Rat2 cell line. Toxicol Lett. PMID 12849693
- Garcia-Guzman M et al. (1999) Met-induced JNK activation is mediated by the adapter protein Crk and correlates with the Gab1 - Crk signaling complex formation. Oncogene. PMID 10618718
- Thévenin AF et al. (2011) GST pi modulates JNK activity through a direct interaction with JNK substrate, ATF2. Protein Sci. PMID 21384452
- Abell AN et al. (2007) MEKK4 stimulation of p38 and JNK activity is negatively regulated by GSK3beta. J Biol Chem. PMID 17726008